# C-X-C chemokine receptor type 4 (gene CXCR4, UniProt P70658, HMDBP13791); also called CXC-R4, CXCR-4, Fusin, Leukocyte-derived seven transmembrane domain receptor, Pre-B-cell-derived chemokine receptor, Stromal cell-derived factor 1 receptor, LESTR, PB-CKR, SDF-1 receptor

Organism: Mus musculus
Specific function: Receptor for the C-X-C chemokine CXCL12/SDF-1 that transduces a signal by increasing intracellular calcium ion levels and enhancing MAPK1/MAPK3 activation (PubMed:8962122, PubMed:9295051, PubMed:9103415). Involved in the AKT signaling cascade (By similarity). Plays a role in regulation of cell migration, e.g. during wound healing. Acts as a receptor for extracellular ubiquitin; leading to enhanced intracellular calcium ions and reduced cellular cAMP levels. Binds bacterial lipopolysaccharide (LPS) et mediates LPS-induced inflammatory response, including TNF secretion by monocytes (By similarity). Involved in hematopoiesis and in cardiac ventricular septum formation (PubMed:9634237, PubMed:9634238, PubMed:9689100). Also plays an essential role in vascularization of the gastrointestinal tract, probably by regulating vascular branching and/or remodeling processes in endothelial cells (PubMed:9634237). Involved in cerebellar development. In the CNS, could mediate hippocampal-neuron survival (PubMed:9634238, PubMed:9689100).
Domains: 7tm_1 (PF00001), CXCR4_N (PF12109)

## Associated metabolites
Lipopolysaccharide

## Pathways
Axon guidance (map04360); Calcium signaling pathway (map04020); Chemokine signaling pathway (map04062); Cytokine-cytokine receptor interaction (map04060); Endocytosis (map04144); Human cytomegalovirus infection (map05163); Human immunodeficiency virus 1 infection (map05170); Intestinal immune network for IgA production (map04672); Leukocyte transendothelial migration (map04670); Regulation of actin cytoskeleton (map04810); Viral protein interaction with cytokine and cytokine receptor (map04061)

## Gene Ontology
Biological process: brain development; positive regulation of oligodendrocyte differentiation; kidney development; neuron migration; nervous system development; epithelial cell development; immune response; organ morphogenesis; elevation of cytosolic calcium ion concentration; positive regulation of ERK1 and ERK2 cascade; neurogenesis; regulation of cell migration; positive regulation of neurogenesis; positive regulation of cell migration; G-protein coupled receptor signaling pathway; positive regulation of protein phosphorylation; cell migration; cellular response to cytokine stimulus; germ cell migration; cardiac muscle contraction; germ cell development; calcium-mediated signaling; regulation of cell adhesion; T cell proliferation; positive regulation of chemotaxis; cell chemotaxis; regulation of chemotaxis; positive regulation of calcium ion import; aorta development; ventricular septum development; neural precursor cell proliferation; positive regulation of dendrite extension; CXCL12-activated CXCR4 signaling pathway; positive regulation of macrophage migration inhibitory factor signaling pathway; ameboidal-type cell migration; branching involved in blood vessel morphogenesis; detection of mechanical stimulus involved in sensory perception of pain; detection of temperature stimulus involved in sensory perception of pain; endothelial cell differentiation; endothelial tube morphogenesis; generation of neurons; hematopoietic stem cell migration; motor neuron axon guidance; myelin maintenance; positive regulation of cold-induced thermogenesis; positive regulation of mesenchymal stem cell migration; positive regulation of vascular wound healing; regulation of calcium ion transport; regulation of programmed cell death; regulation of viral process; telencephalon cell migration
Cellular component: integral to membrane; cytoplasm; plasma membrane; nucleus; lysosome; cell surface; external side of plasma membrane; endosome; growth cone; late endosome; early endosome; cytoplasmic vesicle; cell-cell junction; protein-containing complex; cell leading edge
Molecular function: identical protein binding; actin binding; ubiquitin binding; ubiquitin protein ligase binding; C-C chemokine binding; C-C chemokine receptor activity; C-X-C motif chemokine 12 receptor activity; myosin light chain binding

## References
PMID 15489334, PMID 9879064, PMID 21183079, PMID 8955194, PMID 8962122, PMID 9295051, PMID 9634237, PMID 9634238, PMID 9689100, PMID 10479460, PMID 18227060